ANKRD13A (Homo sapiens): relations recorded in Comparative Toxicogenomics Database
This database curates links between chemicals and genes. Its gene-to-gene pairs are inferred by rule, often only because both genes are linked to the same chemical, so the cited papers may not show a direct effect.

ANKRD13A has its expression controlled by INS [PMID 28628672]; PPARA [PMID 19710929].
ANKRD13A is affected by 3-isobutyl-1-methyl-7H-xanthine [PMID 28628672]; 4,4'-sulfonyldiphenol [PMID 28628672]; CGP 52608 [PMID 28238834]; Lactic Acid [PMID 30851411]; N(alpha)-methyl-L-tryptophan [PMID 31054353]; all-trans-retinoic acid [PMID 33167477]; aristolochic acid A [PMID 33212167]; atrazine [PMID 22378314]; bisphenol A [PMID 28628672, 29275510, 31601247, 32981897]; bisphenol F [PMID 28628672]; caffeine [PMID 35688186]; dexamethasone [PMID 28628672]; fulvestrant [PMID 31601247]; indometacin [PMID 28628672]; lead(0) [PMID 28903495]; methyl methanesulfonate [PMID 23649840]; paracetamol [PMID 21420995, 33387578]; pirinixic acid [PMID 19710929]; sodium arsenite [PMID 21457566]; sunitinib [PMID 31533062]; temozolomide [PMID 31758290]; trichostatin A [PMID 28542535]; urethane [PMID 28818685]; valproic acid [PMID 23179753, 25979313].
ANKRD13A is in a complex with RORA.